Reaction: ATP:D-galacturonate 1-phosphotransferase
KEGG reaction R01980

## Equation
ATP + D-Galacturonate <=> ADP + 1-Phospho-alpha-D-galacturonate

## Compounds
- ATP (C00002, C10H16N5O13P3)
- ADP (C00008, C10H15N5O10P2)
- D-Galacturonate (C00333, C6H10O7)
- 1-Phospho-alpha-D-galacturonate (C04037, C6H11O10P)

## Substrate-product pairs
- ATP / ADP (RC00002)
- D-Galacturonate / 1-Phospho-alpha-D-galacturonate (RC00078)

## Pathways
- Amino sugar and nucleotide sugar metabolism (map00520)
- Metabolic pathways (map01100)
- Biosynthesis of nucleotide sugars (map01250)

## Enzymes
- galacturonokinase (EC 2.7.1.44)

## Orthologs
- galacturonokinase (GALAK, K18677): Arabidopsis GalAK

## Cross-references
- RHEA: 12968
